MNXR187984: peptidyl-dipeptidase B

Reaction: Peptides-holder + DIPEPTIDES = Peptidyl-Dipeptidase-B-Substrates + H2O
Mass and charge balanced.
Compounds:
- Peptides-holder (MNXM1091371; seedM:cpd36163), C2H3NO2*2, charge 0, SMILES [*][NH2+][C@@H]([*])C(=O)[O-]
- DIPEPTIDES (MNXM511494; seedM:cpd26871), C4H6N2O3*2, charge 0, SMILES [*]C([NH3+])C(=O)NC([*])C(=O)[O-]
- Peptidyl-Dipeptidase-B-Substrates (MNXM1091442; seedM:cpd36841), C6H7N3O4*4, charge 0, SMILES [*][NH2+][C@@H]([*])C(=O)N[C@@H]([*])C(=O)N[C@@H]([*])C(=O)[O-]
- H2O (WATER; mnx:WATER), H2O, charge 0, SMILES [H]O[H]
EC numbers: 3.4.15.4 (peptidyl-dipeptidase B)

The same reaction in each source database:
- ModelSEED rxn48407: H2O + Peptidyl-Dipeptidase-B-Substrates = DIPEPTIDES + Peptides-holder
